Organism: Homo sapiens
Source: PhosphoSitePlus kinase-substrate dataset
Notation: residue and position, then seven residues on each side, with modifiable residues in lower case

Substrates (7):
- GSK3B (glycogen synthase kinase 3 beta): S9 SGRPRttsFAEsCkP (in vivo and in vitro)
- MDM2 (MDM2 proto-oncogene): S166 SsRRRAIsEtEENsD (in vitro)
- LCP1 (lymphocyte cytosolic protein 1): S5 ___MARGsVsDEEMM (in vivo and in vitro)
- FLII (FLII actin remodeling protein): S436 RLRRRKDsAQDDQAK (in vivo and in vitro); T818 LHRPRHAtVSRsLEG in Gelsolin (in vitro)
- WDR44 (WD repeat domain 44): S344 PQRPRsNsGRELtDE (in vitro)
- HSD17B4 (hydroxysteroid 17-beta dehydrogenase 4): S318 NHtSRAtstATsGFA (in vivo)
- ITCH (itchy E3 ubiquitin protein ligase): S450 GWEkRTDsNGRVYFV in WW (in vitro); T385 DHFTRTTtWQRPTLE in WW (in vitro)

Kinase: SGK3 (serum/glucocorticoid regulated kinase family member 3)
